Reaction: cytidine = (Z)-2-aminobutenoic acid + L-cysteine
Not balanced or not checked.
Compounds:
- cytidine (MNXM1363925; chebi:17562), C9H13N3O5, charge 0, SMILES NC1=NC(=O)N([C@@H]2O[C@H](CO)[C@@H](O)[C@H]2O)C=C1
- (Z)-2-aminobutenoic acid (MNXM1368149; chebi:18820), C4H7NO2, charge 0, SMILES C/C=C(\N)C(=O)O
- L-cysteine (MNXM738068; chebi:35235), C3H7NO2S, charge 0, SMILES [NH3+][C@@H](CS)C(=O)[O-]

The same reaction in each source database:
- ModelSEED: Cytidine = L-Cysteine + 2-Aminobut-2-enoate

Names: L-cystathionine cysteine-lyase; R08632; cystathionine gamma-lyase
EC numbers: 4.4.1.1 (cystathionine gamma-lyase)
Source identifiers: ModelSEED rxn14190
MetaNetX MNXR137877
